Caption: (Top, left) Schematic presentation of the two aqueous outflow pathways. Pathway is the conventional path through the TM and SC to the episcleral vein. Pathway is the uveoscleral pathway, in which aqueous travels through the iris root and ciliary muscle to the choroidal circulation or orbital tissues. (Top, right) The routes of drug kinetics. The numbers refer to following processes: 1) transcorneal permeation from the lacrimal fluid into the anterior chamber, 2) non-corneal drug permeation across the conjunctiva and sclera into the anterior uvea, 3) drug distribution from the blood stream via blood-aqueous barrier into the anterior chamber, 4) elimination of drug from the anterior chamber by the aqueous humor turnover to the trabecular meshwork and Sclemm's canal, 5) drug elimination from the aqueous humor into the systemic circulation across the blood-aqueous barrier, 6) drug distribution from the blood into the posterior eye across the blood-retina barrier, 7) intravitreal drug administration, 8) drug elimination from the vitreous via posterior route across the blood-retina barrier, and 9) drug elimination from the vitreous via anterior route to the posterior chamber. Taken from ref. (23). (Bottom) sites of action (Ciliary Body) and accumulation (Tenon’s Capsule) of timolol
Paper: Does Long-Term Administration of a Beta-Blocker (Timolol) Induce Fibril-Based Cataract Formation In-vivo?. Mohammad Reza Nikbakht, et al. Iran J Pharm Res. 2014 Spring;13(2):599-612. PMC4157036, F9
Pathway figure: (Top, left) Schematic presentation of the two aqueous outflow pathways
